Selenocysteinyl-tRNA(Sec) biosynthesis in Kocuria rhizophila (strain ATCC 9341 / DSM 348 / NBRC 103217 / DC2201)

Class: Aminoacyl-tRNA biosynthesis

Sub-pathway: L-seryl-tRNA(Sec) from L-serine and tRNA(Sec)
Step 1 of 1: Serine--tRNA ligase, gene serS (KRH_19380), UniProt B2GGG9, EC 6.1.1.11
  tRNA(Ser) + L-serine + ATP = L-seryl-tRNA(Ser) + AMP + diphosphate + H(+) [RHEA:12292]
  tRNA(Sec) + L-serine + ATP = L-seryl-tRNA(Sec) + AMP + diphosphate + H(+) [RHEA:42580]
  Location: Cytoplasm
  Function: Catalyzes the attachment of serine to tRNA(Ser). Is also able to aminoacylate tRNA(Sec) with serine, to form the misacylated tRNA L-seryl-tRNA(Sec), which will be further converted into selenocysteinyl-tRNA(Sec).
  Evidence for the pathway: by sequence model
